SRD5A2: pathway-derived functional interactions
Reactome functional interaction network. Organism: Homo sapiens.

SRD5A2 is acted on by [activation] POMC.